A KEGG ortholog group

[Functional classification]
- KEGG Orthology (KO) > Brite Hierarchies > Protein families: signaling and cellular processes > Transporters
- Transporters > ABC transporters, prokaryotic type > Phosphate and amino acid transporters > Putative tryptophan/tyrosine transporter

The ortholog described above: putative tryptophan/tyrosine transport system ATP-binding protein
KEGG ortholog K05833

[Genes in model organisms]
- Pseudomonas aeruginosa PAO1: PA3838

[Cross-references]
- COG: COG1101
- TC: 3.A.1.34

[References]
- Vitreschak AG et al. Comparative genomic analysis of T-box regulatory systems in bacteria. RNA 14:717-35 (2008) doi:10.1261/rna.819308
- Steglich M et al. Convergent Loss of ABC Transporter Genes From Clostridioides difficile Genomes Is Associated With Impaired Tyrosine Uptake and p-Cresol Production. Front Microbiol 9:901 (2018) doi:10.3389/fmicb.2018.00901
